SNAIL1: Linking Tumor Metastasis to Immune Evasion
SNAIL1: Linking Tumor Metastasis to Immune Evasion. Xiaolong Tang, et al. Front Immunol. 2021;12:724200. PMC8669501, F1

Structure and signaling pathways of SNAIL1. (A)Architecture of SNAIL1 in human. Composite of the overall structure of Snail1 and Snail2, which shows the relative positions of the SNAG domain, the zinc fingers (I–V), and the Slug-specific boxes, NES domain and serine-rich domain. (B)The molecular signaling pathways of SNAIL1. Snail1 is regulated by several signaling pathways that promote its expression. From left to right: MAPK, Shh, Notch, Wnt, TGF-β, PI3K-AKT, and NF-κB signaling pathway.

Text mining of the figure suggests these Homo sapiens genes: SHH, SUFU, APC, CTNNB1, NES, SMAD2, SMAD3, SMAD4, MTOR
